Subunit: UBR4
Organism: Homo sapiens

Complexes listed under this subunit:
- UBR4 x3 [PDB; PDB:8j9q, PDB:9nwd]